Pathway figure: Reaction scheme underlying the model of canonical NFKB signaling
Paper: Controlling Nuclear NF-κB Dynamics by β-TrCP—Insights from a Computational Model. Uwe Benary, et al. Biomedicines. 2019 Jun;7(2):40. PMC6631534, F1
Automatic matches of the figure's words to Homo sapiens gene names (unchecked): TNFAIP3, NFKB1, TNF

Caption: Reaction scheme underlying the model of canonical NF-κB signaling. Reactions and pathway components of the original model [] are shown in black; reactions involving β-TrCP-mediated IκB degradation are highlighted in red indicating model extensions. The nuclear species of the model are surrounded by the grey box. The numbers next to the arrows specify the number of the reaction. One-headed arrows denote reactions taking place in the indicated direction. Dashed arrows illustrate activations. Components in a complex are separated by slashes. The Methods Section provides additional explanations; Document S1 lists reaction rates and parameters of the model. cgen: Control gene; nuc: Nuclear.
